Differentially expressed miRNAs in thyroid cancer tissues modulating the TGFB pathway
miRNA-Directed Regulation of the Main Signaling Pathways in Thyroid Cancer. Julia Ramírez-Moya, et al. Front Endocrinol (Lausanne). 2019;10:430. PMC6614345, F3

Differentially expressed miRNAs in thyroid cancer tissues modulating the TGFβ pathway. Green miRNAs represent downregulated miRNAs when comparing tumoral vs. control tissue and red miRNAs represent the upregulated. Created with BioRender.

Automatic matches of the figure's words to Homo sapiens gene names (unchecked): TGFB1, TGFBR1, SMAD2, SMAD4, SMAD3
Automatic matches of the figure's words to Mus musculus gene names (unchecked): Tgfb1, Tgfbr2, Tgfbr1, Smad2, Smad4, Smad3
